Automatic matches of the figure's words to Homo sapiens gene names (unchecked): SRC, FGR, FYN, YES1, PRKCE, ROS1

Caption: The ouabain preconditioning signaling pathway. Na/K-ATPase/Src activation precedes PKCε activation and translocation. An intramitochondrial pathway involves PKCε activation (PKCε1) and mKATP channel opening as a functional complex to trigger an increase in K+-uptake in the mitochondrial matrix. The mKATP-dependent matrix alkalinization is crucial in intramitochondrial signaling, leading to ROS production, which activates the second PKCε, PKCε2. PKCε2 inhibits the mitochondrial permeability transition pore(mPT) in a phosphorylation-dependent reaction. Furthermore, PKCε1 sustains the open state of mKATP channel through mKATP-dependent ROS activation. In addition to this mitochondrial cardioprotective signaling, ouabain-induced PI3K-IA activation is required for protection by OPC. The inhibition of either PKCε or PI3K-IA blunts the OPC-induced protection. mKATP—mitochondrial potassium ATP channel; mPT—mitochondrial permeability transition pore; NKA—Na/K-ATPase; OUA—ouabain; PKCε—protein kinase C epsilon type; PLC-γ—phospholipase C gamma; PI3K-IA—phosphoinositide 3-kinase class IA; ROS—reactive oxygen species; Src—proto-oncogene tyrosine-protein kinase.
Paper: Na/K-ATPase Signaling and Cardiac Pre/Postconditioning with Cardiotonic Steroids. Pauline V. Marck, et al. Int J Mol Sci. 2018 Aug;19(8):2336. PMC6121447, F2
Pathway figure: The ouabain preconditioning signaling pathway
